Reaction: D-glucose (MNXM1364061) + avenacin A-1 (MNXM735993) = des-acyl avenacin A (MNXM146544) + N-methylanthraniloyl-beta-D-glucopyranose (MNXM148373)
Mass and charge balanced.

The same reaction in each source database:
- MetaCyc: des-acyl avenacin A + N-methylanthraniloyl-beta-D-glucopyranose => avenacin A-1 + D-glucopyranose
- ModelSEED: des-acyl avenacin A + N-methylanthraniloyl-beta-D-glucopyranose = D-Glucose + Avenacin A-1

Names: des-acyl avenacin A acyltransferase
EC numbers: 2.3.1
Source identifiers: MetaCyc RXN-15388, ModelSEED rxn46787
MetaNetX MNXR119340
